Olfr1349 (MGI:MGI:3031183)
GO-CAM causal activity model. Organism: Mus musculus.

Annotated activities:
- Or10am5 acts causally upstream of or within sensory perception of smell [sequence alignment: PMID 14611657]
- Or10am5 acts causally upstream of or within G protein-coupled receptor signaling pathway [sequence alignment: PMID 14611657]
- Or10am5 has olfactory receptor activity [sequence alignment: PMID 14611657]
Other statements:
- Or10am5 (located in membrane) [sequence alignment: PMID 14611657]